A KEGG ortholog group

## Pathways
* Cell cycle - yeast (map04111)

## Functional classification
* KEGG Orthology (KO) > Brite Hierarchies > Protein families: genetic information processing > Transcription factors
* Transcription factors > Eukaryotic type > Helix-turn-helix > Homeo domain other

The ortholog described above: regulatory protein PHO2
KEGG ortholog K02646
Symbol: PHO2

## Genes in model organisms
* Saccharomyces cerevisiae (budding yeast): PHO2

## References
* Berben G et al. Studies on the structure, expression and function of the yeast regulatory gene PHO2. Gene 66:307-12 (1988) PMID:3049251
* Bhoite LT et al. Mutations in the pho2 (bas2) transcription factor that differentially affect activation with its partner proteins bas1, pho4, and swi5. J Biol Chem 277:37612-8 (2002) PMID:12145299
